# CNOT4 (CCR4-NOT transcription complex subunit 4)

Organism: Homo sapiens
Source: CollecTRI2
Regulator class: DNA-binding transcription factor
Content: signed links from curated resources and from text mining of abstracts (ExTRI2); counts in brackets are statements of an increase or a decrease

Activated targets (4):
- IFNGR1 (interferon gamma receptor 1): ExTRI2; PMID 34626022
- MAPK8 (mitogen-activated protein kinase 8): ExTRI2; PMID 34626022
- MYD88 (MYD88 innate immune signal transduction adaptor): ExTRI2 (2 up, 0 down); PMID 34626022
- STAT3 (signal transducer and activator of transcription 3): ExTRI2; PMID 34626022

Repressed targets (1):
- PAF1 (PAF1 component of Paf1/RNA polymerase II complex): ExTRI2; PMID 25933433

Targets with no sign in the literature, given a positive sign by the database's default rules (1):
- KDM5C (lysine demethylase 5C): ExTRI2; PMID 20538609
